Metabolic pathways (part 7 of 19)
Source: KEGG, through Pathway Commons. Organism: Homo sapiens.
The pairs below are inferred automatically from reactions and complexes. Any citations are for those, not for the pair itself.

Network:
- PI4KB catalyses a step that precedes the step catalysed by CDIPT, DPM2, MTM1, PIGA, PIGC, PIGH, PIGP, PIGQ, PIGY, PIK3C3; INPP5B, SYNJ2 [PMID 7721860, 7761412, 9211928, 9367159, 10358929, 10764818 and 1 more]; PIK3C2G [PMID 164238, 7624799, 7713498, 7961848, 8246984, 8662589 and 19 more]; PIP5K1B [PMID 164238, 1850246, 1851250, 2174884, 7852364, 7961848 and 12 more].
- Each of PIGA, PIGC, PIGH, PIGP, PIGQ catalyses a step that precedes the step catalysed by A4GALT, ABO, ALG13, ALG14, ALG5, B3GALNT1, B3GALT4, B3GALT5, B3GNT3, B3GNT5, B3GNT6, B4GALNT1, B4GALT3, B4GALT6, B4GAT1, C1GALT1, CDIPT, CHPF2, CHSY1, CSGALNACT2, DPAGT1, EXT1, EXTL1, GALC, GALNT4, GCNT1, GCNT2, GLB1, GNE, MGAT1, MGAT2, MGAT3, MGAT4B, MGAT4C, MGAT5, MTM1, PFKP, PI4KB, PIK3C3, UGCG, UGT1A1, UGT1A10, UGT1A3, UGT1A4, UGT1A5, UGT1A6, UGT1A7, UGT1A8, UGT1A9, UGT2A1, UGT2A2, UGT2A3, UGT2B10, UGT2B11, UGT2B15, UGT2B17, UGT2B28, UGT2B4, UGT2B7, UGT8; PIGL [PMID 7680492, 8193350, 8407896, 8806613, 8900170, 9325057 and 11 more]; RRM1 [PMID 7680492, 8193350, 8407896, 8806613, 9325057, 9463366 and 7 more].
- Each of PIGF, PIGO catalyses a step that precedes the step catalysed by CEPT1, SELENOI [PMID 8463218, 10191259, 10781593, 10893425, 12216837, 12221122 and 1 more]; CHPT1, JMJD7-PLA2G4B, LPCAT4, PEMT, PIGN, PISD, PLA2G10, PLA2G12A, PLA2G12B, PLA2G1B, PLA2G2A, PLA2G2C, PLA2G2D, PLA2G2E, PLA2G2F, PLA2G3, PLA2G4A, PLA2G4B, PLA2G4E, PLA2G5, PLA2G6, PLB1, PLD1, PTDSS2.
- PIGL catalyses a step that precedes the step catalysed by ACSM5, ALDH3A1, ALDH3A2, DPM2, PAFAH2, PIGA, PIGC, PIGH, PIGP, PIGQ, PIGY, PON1, SAT2; ACSS2 [PMID 10085243, 10089216, 10843999, 12623130, 14742432]; ACY1 [PMID 9518469, 10085243, 14742432]; PIGW [PMID 10085243, 10089216, 14517336, 14742432].
- Each of PIGM, PIGX catalyses a step that precedes the step catalysed by ALG10, ALG12, ALG3, ALG5, ALG6, ALG8, ALG9, DOLK, DPAGT1, PIGW; PIGN [PMID 10069808, 10574991, 11159918, 11226175, 15635094].
- PIGN catalyses a step that precedes the step catalysed by CEPT1, SELENOI [PMID 10069808, 10191259, 10574991, 10893425, 11159918, 12216837 and 2 more]; CHPT1, JMJD7-PLA2G4B, LPCAT4, PEMT, PIGM, PIGX, PISD, PLA2G10, PLA2G12A, PLA2G12B, PLA2G1B, PLA2G2A, PLA2G2C, PLA2G2D, PLA2G2E, PLA2G2F, PLA2G3, PLA2G4A, PLA2G4B, PLA2G4E, PLA2G5, PLA2G6, PLB1, PLD1, PTDSS2; PIGF, PIGO [PMID 8463218, 10574991, 10781593].
- PIGW catalyses a step that precedes the step catalysed by AANAT, ACAA2, ACADL, ACADM, ACADVL, ACAT1, ACOT2, ACOX3, ACSM5, AKR1B10, ALAS1, ALAS2, ALDH6A1, ASAH1, CERS1, CES5A, COASY, DLD, DLST, GPAT3, HIBCH, JMJD7-PLA2G4B, LPCAT2, LPCAT4, NAGS, OGDH, OGDHL, PAFAH2, PDHB, PIGL, PIGM, PIGX, PLA2G10, PLA2G12A, PLA2G12B, PLA2G1B, PLA2G2A, PLA2G2C, PLA2G2D, PLA2G2E, PLA2G2F, PLA2G3, PLA2G4A, PLA2G4B, PLA2G4E, PLA2G5, PLA2G6, PLB1, PPT1, SAT2, SCP2, SPTLC1, SUCLA2, SUCLG1, SUCLG2; ACSL4 [PMID 11889465, 12525535, 14517336, 15292367, 18003621, 28193492]; ACSS2 [PMID 10843999, 12623130, 14517336]; BAAT [PMID 9153233, 10092594, 10578051, 10817395, 10884298, 10944470 and 7 more]; SLC27A5 [PMID 10479480, 10749848, 11980911, 14517336, 16357361, 16868315 and 2 more].
- PIGY catalyses a step that precedes the step catalysed by A4GALT, ABO, ALG13, ALG14, ALG5, B3GALNT1, B3GALT4, B3GALT5, B3GNT3, B3GNT5, B3GNT6, B4GALNT1, B4GALT3, B4GALT6, B4GAT1, C1GALT1, CDIPT, CHPF2, CHSY1, CSGALNACT2, DPAGT1, EXT1, EXTL1, GALC, GALNT4, GCNT1, GCNT2, GLB1, GNE, MGAT1, MGAT2, MGAT3, MGAT4B, MGAT4C, MGAT5, MTM1, PFKP, PI4KB, PIK3C3, UGCG, UGT1A1, UGT1A10, UGT1A3, UGT1A4, UGT1A5, UGT1A6, UGT1A7, UGT1A8, UGT1A9, UGT2A1, UGT2A2, UGT2A3, UGT2B10, UGT2B11, UGT2B15, UGT2B17, UGT2B28, UGT2B4, UGT2B7, UGT8; PIGL [PMID 8900170, 9463366, 10089216, 10944123, 14742432, 16162815]; RRM1 [PMID 16376858].
- PIK3C2G catalyses a step that precedes the step catalysed by INPP4B [PMID 7608176, 7624799, 9113989, 9247130, 9286278, 9295334 and 12 more]; INPP5B, SYNJ2; PI4KB [PMID 7624799, 7628435, 7713498, 7961848, 8246984, 9043658 and 8 more]; PIP5K1B [PMID 1850246, 1851250, 2174884, 7624799, 7628435, 7713498 and 27 more].
- PIK3C3 catalyses a step that precedes the step catalysed by CDIPT, DPM2, INPP4B, MTM1, PIGA, PIGC, PIGH, PIGP, PIGQ, PIGY; PI4KB [PMID 7624799, 7628435, 7713498, 8246984, 9043658, 9113989 and 7 more].
- PIP5K1B catalyses a step that precedes the step catalysed by INPP5B; PI4KB [PMID 7961848, 9211928, 9367159, 9660759, 10231032, 10358929 and 1 more]; PIK3C2G [PMID 9043658, 9211928, 9660759, 10231032, 10358929, 11493657]; PLCE1 [PMID 164238, 1333955, 1644792, 2167438, 2550068, 2841328 and 47 more]; SYNJ2 [PMID 9660759, 10224048, 11676921, 12118066, 12646134, 14660569 and 7 more].
- PIPOX catalyses a step that precedes the step catalysed by ACADL, ACADM, ACADS, ACADSB, ACADVL, ACOX1, ACOX3, AGXT, ALDH1A1, ANPEP, AOC2, AOC3, AOX1, ATIC, BCAT2, CYP1A2, CYP3A43, DAO, ENPP1, IL4I1, IVD, LAP3, MAOA, MAOB, MECR, PNPO, PPOX, PRDX6, PRODH2, SARDH, SDHA, XDH; ALAS1, ALAS2 [PMID 2095458, 2263504, 10444331, 10642506]; BAAT [PMID 10642506, 11980911]; GART [PMID 2183217, 10642506]; GATM [PMID 3800397, 10642506]; GSS [PMID 447639, 7646467, 10642506]; TPO [PMID 10642506, 10772957].
- PISD catalyses a step that precedes the step catalysed by AGXT, CBS, CEPT1, CHKA, CHPT1, JMJD7-PLA2G4B, LPCAT4, PEMT, PIGF, PIGN, PIGO, PLA2G10, PLA2G12A, PLA2G12B, PLA2G2A, PLA2G2C, PLA2G2D, PLA2G2E, PLA2G2F, PLA2G3, PLA2G4A, PLA2G4B, PLA2G4E, PLA2G5, PLA2G6, PLB1, PLD1, PSPH, PTDSS1, SELENOI, SPTLC1; PLA2G1B [PMID 14998370]; PTDSS2 [PMID 19014349].
- PKLR catalyses a step that precedes the step catalysed by ABAT, ACSM5, ACSS2, ADK, ADPGK, ASNS, ASS1, BCAT2, DCK, ENO1, FBP1, GMPS, HLCS, LIPT1, ME1, ME2, ME3, NADSYN1, NT5C, PAPSS2, PC, PCK2, PDHB, PPCS, RRM1, SEPHS1, TAT; ACSL4 [PMID 1735445, 1988962, 2355017, 6361812, 7892212, 9784915 and 1 more]; AGXT [PMID 3126495, 6783036]; ENO2, ENO3 [PMID 5939, 6626557, 8967971, 10585400]; LDHAL6A [PMID 1896471, 1996957, 2040271, 2440048, 3126495, 3435492 and 12 more]; NME5 [PMID 3126495]; SLC27A5 [PMID 1735445, 1988962, 2355017, 6361812, 6639941, 7892212]; UCK1 [PMID 1527001, 7864626, 8509416, 10449533, 11108725, 17180682].
- PKM catalyses a step that precedes the step catalysed by ABAT, ACSM5, ACSS2, ADK, ADPGK, ASNS, ASS1, BCAT2, DCK, ENO1, FBP1, GMPS, HLCS, LIPT1, ME1, ME2, ME3, NADSYN1, NT5C, PAPSS2, PCK2, PDHB, PPCS, RRM1, SEPHS1, TAT; ACSL4 [PMID 1735445, 1988962, 2355017, 6361812, 7892212, 9784915 and 1 more]; AGXT [PMID 1854723, 6783036]; ENO2, ENO3 [PMID 5939, 6626557, 8967971, 10585400]; LDHAL6A [PMID 1854723, 1896471, 1996957, 2040271, 2440048, 3126495 and 13 more]; NME5 [PMID 1854723]; PC [PMID 22574221, 23504317]; SLC27A5 [PMID 1735445, 1988962, 2355017, 6361812, 6639941, 7892212]; UCK1 [PMID 1527001, 7864626, 8509416, 10449533, 11108725, 17180682].
- PLA2G1B catalyses a step that precedes the step catalysed by AANAT, ACAA2, ACAT1, ACOT2, ACSL4, ACSM5, ACSS2, AKR1B10, ALAS1, ALAS2, ALDH6A1, ALOX12, ALOX12B, ALOX15B, ASAH1, BAAT, CEPT1, CERS1, CES5A, CHPT1, COASY, CYP2B6, CYP2C18, CYP2C19, CYP2C8, CYP2C9, CYP2J2, CYP4A22, DLD, DLST, GPAT3, HIBCH, MGLL, MOGAT3, NAGS, OGDH, OGDHL, PAFAH2, PDHB, PIGW, PLA2G2A, PLAAT3, PLD1, PNLIPRP2, PPT1, PTDSS1, SAT2, SCP2, SELENOI, SGMS1, SGMS2, SLC27A5, SPTLC1, SUCLA2, SUCLG1, SUCLG2; LPCAT2, LPCAT4 [PMID 6352085].
- PLA2G2A catalyses a step that precedes the step catalysed by AANAT, ACAA2, ACAT1, ACOT2, ACSL4, ACSM5, ACSS2, AKR1B10, ALAS1, ALAS2, ALDH6A1, ALOX12, ALOX12B, ALOX15B, ASAH1, BAAT, CEPT1, CERS1, CES5A, CHPT1, COASY, CYP2B6, CYP2C18, CYP2C19, CYP2C8, CYP2C9, CYP2J2, CYP4A22, DLD, DLST, HIBCH, JMJD7-PLA2G4B, MGLL, MOGAT3, NAGS, OGDH, OGDHL, PAFAH2, PDHB, PIGW, PLA2G10, PLA2G12A, PLA2G12B, PLA2G1B, PLA2G2C, PLA2G2D, PLA2G2E, PLA2G2F, PLA2G3, PLA2G5, PLA2G6, PLAAT3, PLB1, PLD1, PNLIPRP2, PPT1, PTDSS1, SAT2, SCP2, SELENOI, SGMS1, SGMS2, SLC27A5, SPTLC1, SUCLA2, SUCLG1, SUCLG2; GPAT3 [PMID 9212163, 9461603, 12359733, 15367102, 16495223, 16620771 and 7 more]; LPCAT2 [PMID 1904318, 2925608, 8083230, 9417066, 9705332, 10085124 and 18 more]; LPCAT4 [PMID 1904318, 2925608, 2925633, 8083230, 9212163, 9417066 and 33 more]; PLA2G4A [PMID 1904318, 2925608, 8083230, 9272153, 9417066, 9430701 and 13 more]; PLA2G4B, PLA2G4E [PMID 1904318, 2925608, 8083230, 9417066, 9705332, 10085124 and 11 more].
- PLA2G2F catalyses a step that precedes the step catalysed by AANAT, ACAA2, ACAT1, ACOT2, ACSL4, ACSM5, ACSS2, AKR1B10, ALAS1, ALAS2, ALDH6A1, ALOX12, ALOX12B, ALOX15B, ASAH1, BAAT, CEPT1, CERS1, CES5A, CHPT1, COASY, CYP2B6, CYP2C18, CYP2C19, CYP2C8, CYP2C9, CYP2J2, CYP4A22, DLD, DLST, HIBCH, LPCAT2, MGLL, MOGAT3, NAGS, OGDH, OGDHL, PAFAH2, PDHB, PIGW, PLA2G2A, PLAAT3, PLD1, PNLIPRP2, PPT1, PTDSS1, SAT2, SCP2, SELENOI, SGMS1, SGMS2, SLC27A5, SPTLC1, SUCLA2, SUCLG1, SUCLG2; GPAT3 [PMID 9212163, 9461603, 12359733, 15367102, 16495223, 16620771 and 7 more]; LPCAT4 [PMID 9212163, 9461603, 12359733, 15367102, 15485873, 16243729 and 10 more].
- PLA2G4A catalyses a step that precedes the step catalysed by AANAT, ACAA2, ACAT1, ACOT2, ACSL4, ACSM5, ACSS2, AKR1B10, ALAS1, ALAS2, ALDH6A1, ALOX12, ALOX12B, ALOX15B, ASAH1, BAAT, CEPT1, CERS1, CES5A, CHPT1, COASY, CYP2C18, DLD, DLST, HIBCH, MGLL, MOGAT3, NAGS, OGDH, OGDHL, PAFAH2, PDHB, PIGW, PLA2G2A, PLAAT3, PLD1, PNLIPRP2, PPT1, PTDSS1, SAT2, SCP2, SELENOI, SGMS1, SGMS2, SLC27A5, SPTLC1, SUCLA2, SUCLG1, SUCLG2; CYP2B6, CYP2J2 [PMID 3346321, 8228618, 8631948, 8913342, 10380910, 11451964 and 2 more]; CYP2C19, CYP2C8, CYP2C9 [PMID 3346321, 8228618, 9435160, 10380910, 14660610, 15258110 and 3 more]; CYP4A22 [PMID 3346321, 8228618, 10380910, 15006160, 21247147, 21746768]; GPAT3 [PMID 9212163, 9461603, 12359733, 15367102, 16495223, 16620771 and 7 more]; LPCAT2 [PMID 1904318, 2002059, 2925608, 8083230, 9417066, 9705332 and 19 more]; LPCAT4 [PMID 1904318, 2002059, 2925608, 2925633, 8083230, 9212163 and 34 more].
- PLA2G4B catalyses a step that precedes the step catalysed by AANAT, ACAA2, ACAT1, ACOT2, ACSL4, ACSM5, ACSS2, AKR1B10, ALAS1, ALAS2, ALDH6A1, ALOX12, ALOX12B, ALOX15B, ASAH1, BAAT, CEPT1, CERS1, CES5A, CHPT1, COASY, CYP2B6, CYP2C18, CYP2C19, CYP2C8, CYP2C9, CYP2J2, CYP4A22, DLD, DLST, HIBCH, MGLL, MOGAT3, NAGS, OGDH, OGDHL, PAFAH2, PDHB, PIGW, PLA2G2A, PLAAT3, PLD1, PNLIPRP2, PPT1, PTDSS1, SAT2, SCP2, SELENOI, SGMS1, SGMS2, SLC27A5, SPTLC1, SUCLA2, SUCLG1, SUCLG2; GPAT3 [PMID 9212163, 9461603, 12359733, 15367102, 16495223, 16620771 and 7 more]; LPCAT2 [PMID 1904318, 2925608, 8083230, 9417066, 9705332, 10085124 and 18 more]; LPCAT4 [PMID 1904318, 2925608, 2925633, 8083230, 9212163, 9417066 and 33 more].
- PLA2G4E catalyses a step that precedes the step catalysed by AANAT, ACAA2, ACAT1, ACOT2, ACSL4, ACSM5, ACSS2, AKR1B10, ALAS1, ALAS2, ALDH6A1, ALOX12, ALOX12B, ALOX15B, ASAH1, BAAT, CEPT1, CERS1, CES5A, CHPT1, COASY, CYP2B6, CYP2C18, CYP2C19, CYP2C8, CYP2C9, CYP2J2, CYP4A22, DLD, DLST, GPAT3, HIBCH, MGLL, MOGAT3, NAGS, OGDH, OGDHL, PAFAH2, PDHB, PIGW, PLA2G2A, PLAAT3, PLD1, PNLIPRP2, PPT1, PTDSS1, SAT2, SCP2, SELENOI, SGMS1, SGMS2, SLC27A5, SPTLC1, SUCLA2, SUCLG1, SUCLG2; LPCAT2 [PMID 15944408, 16243729, 16704971, 16864775, 17182612, 18195019 and 4 more]; LPCAT4 [PMID 2925633, 9417066, 10092647, 10336645, 12359733, 15695510 and 16 more].
- PLA2G6 catalyses a step that precedes the step catalysed by AANAT, ACAA2, ACAT1, ACOT2, ACSL4, ACSM5, ACSS2, AKR1B10, ALAS1, ALAS2, ALDH6A1, ALOX12, ALOX12B, ALOX15B, ASAH1, BAAT, CEPT1, CERS1, CES5A, CHPT1, COASY, CYP2C18, DLD, DLST, GPAT3, HIBCH, MGLL, MOGAT3, NAGS, OGDH, OGDHL, PAFAH2, PDHB, PIGW, PLA2G2A, PLAAT3, PLD1, PNLIPRP2, PPT1, PTDSS1, SAT2, SCP2, SELENOI, SGMS1, SGMS2, SLC27A5, SPTLC1, SUCLA2, SUCLG1, SUCLG2; CYP2B6, CYP2J2 [PMID 3346321, 8228618, 8631948, 8913342, 10380910, 11451964 and 2 more]; CYP2C19, CYP2C8, CYP2C9 [PMID 3346321, 8228618, 9435160, 10380910, 14660610, 15258110 and 3 more]; CYP4A22 [PMID 3346321, 8228618, 10380910, 15006160, 21247147, 21746768]; LPCAT2 [PMID 1904318, 2925608, 8083230, 9417066, 9705332, 10085124 and 18 more]; LPCAT4 [PMID 1904318, 2925608, 2925633, 8083230, 9417066, 9705332 and 23 more].
- PLAAT3 catalyses a step that precedes the step catalysed by CEPT1, CHPT1, JMJD7-PLA2G4B, PLA2G10, PLA2G12A, PLA2G12B, PLA2G1B, PLA2G2A, PLA2G2C, PLA2G2D, PLA2G2E, PLA2G2F, PLA2G3, PLA2G5, PLA2G6, PLD1, PTDSS1, SELENOI, SGMS1, SGMS2; LPCAT4 [PMID 1904318, 2925608, 2925633, 8083230, 9417066, 9705332 and 24 more]; PLA2G4A, PLA2G4B, PLA2G4E [PMID 1904318, 2925608, 8083230, 9417066, 9705332, 10085124 and 11 more]; PLB1 [PMID 22825852].
- PLCE1 catalyses a step that precedes the step catalysed by CEPT1 [PMID 1644792, 2167438, 7607669, 7612006, 7633416, 7789993 and 17 more]; CHPT1 [PMID 1644792, 2167438, 7607669, 7612006, 7633416, 7789993 and 16 more]; INPP5B [PMID 1333955, 1644792, 1718960, 2167438, 2550068, 2841328 and 43 more]; INPP5J [PMID 1333955, 1644792, 1718960, 2550068, 2841328, 7721860 and 19 more]; ITPKB [PMID 1333955, 1644792, 2550068, 2841328, 7890667, 8407970 and 15 more]; MOGAT3 [PMID 11022047]; PIP5K1B, PLPP3, PNLIPRP2, SGMS1, SGMS2; SELENOI [PMID 1644792, 2167438, 7607669, 7612006, 7633416, 7789993 and 17 more]; SYNJ2 [PMID 9388224, 11022047].
- PLD1 catalyses a step that precedes the step catalysed by CDS1 [PMID 3718705, 8530346, 9115637, 9407135, 9582313, 20359546]; CEPT1, CHPT1, JMJD7-PLA2G4B, LPCAT4, PEMT, PHOSPHO1, PIGF, PIGN, PIGO, PISD, PLA2G12B, PLA2G2C, PLA2G3, PLA2G4E, PLA2G6, PLAAT3, PLB1, PTDSS1, PTDSS2, SELENOI, SGMS1, SGMS2; CHKA [PMID 8530346, 9140189, 9582313, 9761774, 9973503, 10224668 and 5 more]; PLA2G10, PLA2G12A, PLA2G1B, PLA2G2D, PLA2G2E, PLA2G5 [PMID 2925608, 7060561, 8300559, 9188469, 9973503, 10224668 and 10 more]; PLA2G2A, PLA2G2F [PMID 2925608, 7060561, 8300559, 8530346, 9140189, 9188469 and 15 more]; PLA2G4A [PMID 8530346, 9140189, 9582313, 9761774, 12359733, 17640750 and 2 more]; PLA2G4B [PMID 8530346, 9140189, 9582313, 9761774, 12359733, 20705608]; PLPP3 [PMID 20359546].
- PLPP3 catalyses a step that precedes the step catalysed by ASAH1, CDS1, CHPT1, GALC, GBA1, KDSR, LCT, MOGAT3, PLCE1, PLD1, PNLIPRP2, SGMS1, SGMS2, SMPD1, UGCG, UGT8; CEPT1 [PMID 10191259]; DEGS1 [PMID 9188692, 14977409, 17466261]; SELENOI [PMID 17132865].
- PNLIPRP2 catalyses a step that precedes the step catalysed by AGK, ALDH3A1, ALDH3A2, ASAH1, CHPT1, CYP4A22, MGLL, MOGAT3, PLCE1, PLPP3, SGMS1, SGMS2; CEPT1 [PMID 10191259]; SELENOI [PMID 17132865].
- PNMT catalyses a step that precedes the step catalysed by ASMT, BHMT, COQ3, COQ5, NNMT, PEMT; COMT [PMID 11900856, 13863458, 17880176]; GAMT [PMID 2001229].
- PNP catalyses a step that precedes the step catalysed by ADA [PMID 6087295, 9305963, 12381379, 15016824]; ADK [PMID 6087295, 9305963]; APRT [PMID 6087295, 9305963, 14674717, 15196008]; CD38, DCK, DGUOK, NAPRT, NT5C, NT5C1A, NT5C1B, NT5C2, NT5C3A, NT5E, NT5M; DPYD [PMID 1512248, 6087295, 8221682, 9305963, 11278417, 12849978]; HPRT1 [PMID 114517, 3008106, 6087295, 6093778, 6853490, 9132023 and 3 more]; NNMT [PMID 8182091, 9030766, 14704851]; PGM1 [PMID 6087295, 9030766, 9305963, 14704851, 14706628]; PGM2 [PMID 114517, 412851, 2737800, 12180982, 17804405, 24107682]; TYMP [PMID 718961, 6087295, 7028324, 9305963, 9693094, 11278417 and 2 more]; UPP2 [PMID 6087295, 7488099, 9030766, 9305963, 11278417, 12084455 and 3 more]; XDH [PMID 114517, 2104852, 2610112, 3029074, 6094556, 6771276 and 4 more].
- PNPO catalyses a step that precedes the step catalysed by AGXT, ALDH1A1, AOC2, AOC3, AOX1, BCAT2, CYP1A2, DAO, IL4I1, MAOA, MAOB, PDXK, PIPOX, PPOX, SARDH, XDH; PDXP [PMID 6380540, 8132548, 12824491, 14522954, 15182361]; PRDX6 [PMID 807573, 3457020, 6380540, 8428933, 9164836, 9665099 and 8 more]; TPO [PMID 12824491].
- Each of POLA1, POLA2, POLD1, POLD2, POLD3, POLD4, POLE, POLE2, POLE3, POLE4, POLG, POLG2, PRIM1, PRIM2, REV3L catalyses a step that precedes the step catalysed by ITPA, NME5, UCK1.
- POLR3K catalyses a step that precedes the step catalysed by CDS1, CMAS, CTPS1, DOLK, PCYT1A, PCYT2, PFKP, PPCS, RFK, UCK1.
- PON1 catalyses a step that precedes the step catalysed by ACSM5, ACY1, ALDH3A1, ALDH3A2, PAFAH2, PIGL, SAT2, TYR; ACSS2 [PMID 10843999].
- PPCDC catalyses a step that precedes the step catalysed by COASY [PMID 11923312, 11994049, 14514684, 15581364]; ENPP1, PPCS.
- PPCS catalyses a step that precedes the step catalysed by ACSL4 [PMID 15292367]; ACSM5, ACSS2, ADK, ADPGK, ANPEP, ASNS, ASS1, CDIPT, CDS1, CEPT1, CHPT1, CMAS, CRLS1, DCK, DOLK, FBP1, GCLM, GMPS, GOT2, HLCS, LAP3, LIPT1, NADSYN1, NME1, NME1-NME2, NME2, NME3, NME4, NME5, NME6, NME7, NT5C, PANK1, PANK2, PANK3, PANK4, PAPSS2, PCYT1A, PCYT2, PFKP, PGS1, PKLR, PKM, POLR3K, RFK, SELENOI, SEPHS1, SGMS1, SLC27A5, ST3GAL1, ST3GAL5, ST6GAL1, ST6GALNAC1, ST6GALNAC3, ST6GALNAC4, ST6GALNAC5, ST6GALNAC6, ST8SIA1, ST8SIA5; PPCDC [PMID 11923312, 12906824, 15581364].
- PPOX catalyses a step that precedes the step catalysed by AGXT, ALDH1A1, AOC2, AOC3, AOX1, BCAT2, CPOX, CYP1A2, DAO, IL4I1, MAOA, MAOB, PIPOX, PNPO, PRDX6, SARDH, XDH; FECH [PMID 8276824, 8771201]; TPO [PMID 8771201].
- PPT1 catalyses a step that precedes the step catalysed by AANAT, ACAA2, ACADL, ACADM, ACADVL, ACAT1, ACOX3, ACSL4, ACSM5, ACSS2, AKR1B10, ALAS1, ALAS2, ALDH6A1, ASAH1, BAAT, CERS1, CES5A, COASY, DLD, DLST, GPAT3, HIBCH, JMJD7-PLA2G4B, LPCAT2, LPCAT4, NAGS, OGDH, OGDHL, PAFAH2, PDHB, PIGW, PLA2G10, PLA2G12A, PLA2G12B, PLA2G1B, PLA2G2A, PLA2G2C, PLA2G2D, PLA2G2E, PLA2G2F, PLA2G3, PLA2G4A, PLA2G4B, PLA2G4E, PLA2G5, PLA2G6, PLB1, SAT2, SCP2, SLC27A5, SPTLC1, SUCLA2, SUCLG1, SUCLG2.
- PRDX4 catalyses a step that precedes the step catalysed by RRM1, UGT1A1, UGT1A10, UGT1A3, UGT1A4, UGT1A5, UGT1A6, UGT1A7, UGT1A8, UGT1A9, UGT2A1, UGT2A2, UGT2A3, UGT2B10, UGT2B11, UGT2B15, UGT2B17, UGT2B28, UGT2B4, UGT2B7.
- PRDX6 catalyses a step that precedes the step catalysed by ADH1A, ADH1B, ADH1C, ADH4, ADH5, ADH6, ADH7, AGXT, AKR1A1, ALDH1A1, AOX1, BCAT2, CYP1A2, CYP3A43, DAO, IL4I1, PIPOX, PPOX, SARDH, TPO, XDH; AOC2, AOC3, MAOA, MAOB [PMID 8920635, 9164836, 9653080, 15035803]; PNPO [PMID 6380540, 9164836, 9665099, 10600166, 10753880, 11013238 and 1 more].
- PRODH catalyses a step that precedes the step catalysed by ALDH4A1 [PMID 8621661, 9700195, 10192398]; DHODH, GOT2, P4HA1, P4HA2, P4HA3, SDHA; PYCR3 [PMID 11280728, 22333530].
- PRODH2 catalyses a step that precedes the step catalysed by ACADL, ACADM, ACADS, ACADSB, ACADVL, ACOX1, ACOX3, ALDH4A1, ENPP1, IVD, MECR, P4HA1, P4HA2, P4HA3, PIPOX, PYCR3, SDHA.
- PSAT1 catalyses a step that precedes the step catalysed by AASS [PMID 235294, 1169916, 10775527, 12633500]; ABAT [PMID 7851425, 11238307, 12633500]; ACY1, AGXT, ALDH18A1, ALDH4A1, DLD, DLST, FTCD, GFPT1, GGT5, GLS, GLUD2, GMPS, GNPDA2, IDH2, IDH3A, IDH3B, IDH3G, IL4I1, NADSYN1, OAT, OGDH, OGDHL, P4HA1, P4HA2, P4HA3, PFAS, PHGDH; BCAT2 [PMID 6933702, 11170829, 12633500]; EARS2 [PMID 12633500]; FPGS [PMID 8662720, 12633500]; GAD1, GAD2 [PMID 10673368, 12633500]; GCLM [PMID 9675072, 12633500, 16608839]; GLUL [PMID 8551033, 9359847, 12633500, 19895308]; GOT1 [PMID 2225456, 2241899, 3346220, 6930651, 7113743, 7460273 and 5 more]; GOT2 [PMID 12633500, 17442055, 21998747]; IDH1 [PMID 12633500, 19935646]; KYAT1 [PMID 8908429, 10559215, 10756023, 12633500, 13357462, 15016471 and 1 more]; NAGS [PMID 7126172, 12633500]; PSPH [PMID 9188776, 9573387, 12213811, 12633500]; TAT [PMID 6128088, 7999802, 12633500, 16602095, 16640556, 21153519].
- PSPH catalyses a step that precedes the step catalysed by AGXT [PMID 6783036, 9188776, 12213811]; CBS [PMID 681363, 6456763, 9188776, 10052942, 11524006, 12213811 and 1 more]; PISD, PSAT1; PTDSS1, PTDSS2 [PMID 9188776, 9573387, 9642289, 12213811, 19014349]; SPTLC1 [PMID 9188776, 9363775, 9573387, 10722674, 12213811, 17023427 and 10 more].
- PTDSS1 catalyses a step that precedes the step catalysed by AGXT, CBS, CEPT1, CHPT1, JMJD7-PLA2G4B, LPCAT4, PHOSPHO1, PLA2G10, PLA2G12A, PLA2G12B, PLA2G1B, PLA2G2C, PLA2G2D, PLA2G2E, PLA2G2F, PLA2G3, PLA2G5, PLA2G6, PLB1, PLD1, PSPH, SELENOI, SGMS2, SPTLC1; CHKA [PMID 9642289, 17007874, 19014349, 19915674]; PISD, PTDSS2 [PMID 19014349]; PLA2G2A [PMID 9272153, 9417066, 9642289, 12359733, 18614531, 19014349 and 1 more]; PLA2G4A, PLA2G4B, PLA2G4E, PLAAT3 [PMID 9642289, 12359733, 18614531, 19014349, 20705608]; SGMS1 [PMID 14685263].
- PTDSS2 catalyses a step that precedes the step catalysed by AGXT [PMID 6783036, 19014349]; CBS [PMID 681363, 19014349, 19531479]; CEPT1, CHPT1, JMJD7-PLA2G4B, LPCAT4, PIGF, PIGN, PIGO, PLA2G10, PLA2G12A, PLA2G12B, PLA2G2C, PLA2G2D, PLA2G2E, PLA2G2F, PLA2G3, PLA2G5, PLA2G6, PLB1, PLD1, PSPH, SELENOI; CHKA [PMID 9642289, 11044454, 19014349, 19915674]; PEMT, PISD, PTDSS1 [PMID 19014349]; PLA2G1B [PMID 14998370, 19014349]; PLA2G2A, PLA2G4A, PLA2G4B, PLA2G4E [PMID 9642289, 12359733, 18614531, 19014349, 20705608]; SPTLC1 [PMID 9363775, 19014349].
- PTS catalyses a step that precedes the step catalysed by MMAB; SPR [PMID 1883349, 3536512, 7563095, 8137809, 8307017, 10531334 and 2 more].
- PYCR3 catalyses a step that precedes the step catalysed by ALDH4A1, P4HA1, P4HA2, P4HA3, PRODH2, SDHA; DHODH [PMID 3597357, 9214289, 9693067, 10727948]; PRODH [PMID 11280728, 22333530].
- QDPR catalyses a step that precedes the step catalysed by PAH [PMID 3033643, 3298976, 8262916, 8889590, 9450897, 9642259 and 2 more]; TH [PMID 2575455, 3033643, 6127111, 8101641, 8262916, 10691773 and 1 more].
- QPRT catalyses a step that precedes the step catalysed by APRT, HPRT1, NAPRT, NT5C, UMPS; NMNAT3 [PMID 17402747, 17868694].
- RFK catalyses a step that precedes the step catalysed by CDS1, CMAS, DOLK, PCYT1A, PCYT2, PFKP, POLR3K, PPCS, RRM1.
- RPIA catalyses a step that precedes the step catalysed by HPRT1, PGD, PGM1, PGM2; TKTL2 [PMID 14988808].
- RRM1 catalyses a step that precedes the step catalysed by NME1-NME2, PKLR, PKM, PRDX4, UGT1A1, UGT1A10, UGT1A3, UGT1A4, UGT1A5, UGT1A6, UGT1A7, UGT1A8, UGT1A9, UGT2A1, UGT2A2, UGT2A3, UGT2B10, UGT2B11, UGT2B15, UGT2B17, UGT2B28, UGT2B4, UGT2B7; NME1, NME2 [PMID 9924799, 14729598, 16376858]; NME3, NME6 [PMID 14729598, 16376858]; NME4 [PMID 9098850, 9099850, 16376858]; NME5, NME7 [PMID 16376858].
- SARDH catalyses a step that precedes the step catalysed by AGXT, ALDH1A1, ANPEP, AOC2, AOC3, AOX1, ATIC, BAAT, BCAT2, CYP1A2, CYP3A43, DAO, GART, GATM, GSS, IL4I1, LAP3, MAOA, MAOB, PIPOX, PNPO, PPOX, PRDX6, TPO, XDH; ALAS1, ALAS2 [PMID 1939222, 2263504, 10444331, 16121195, 22825317].
- SAT2 catalyses a step that precedes the step catalysed by AANAT, ACACA, ACOT2, ACSM5, ACY1, AGMAT, AKR1B10, ALAS1, ALAS2, ALDH3A2, ASAH1, CERS1, CES5A, COASY, DLST, GPAT3, HGSNAT, HIBCH, JMJD7-PLA2G4B, LPCAT2, LPCAT4, NAGS, NAT1, NAT2, ODC1, OGDH, OGDHL, PAFAH2, PDHB, PIGL, PIGW, PLA2G10, PLA2G12A, PLA2G12B, PLA2G1B, PLA2G2A, PLA2G2C, PLA2G2D, PLA2G2E, PLA2G2F, PLA2G3, PLA2G4A, PLA2G4B, PLA2G4E, PLA2G5, PLA2G6, PLB1, PON1, PPT1, SPTLC1, SRM, SUCLA2, SUCLG1, SUCLG2; ACAA2 [PMID 18371312]; ACAT1 [PMID 5725512, 17371050]; ACSL4 [PMID 12803540, 15292367]; ACSS2 [PMID 10843999, 12623130, 12803540]; ALDH3A1 [PMID 6884990, 12803540, 12810727]; ALDH6A1 [PMID 1527093, 10947204]; AOC2, AOC3, MAOA, MAOB [PMID 4156831, 12803540]; BAAT [PMID 9153233, 10092594, 10578051, 10817395, 10884298, 10944470 and 7 more]; DLD [PMID 2365818, 3718468, 9621512]; SCP2 [PMID 10706581]; SLC27A5 [PMID 12803540, 16357361, 16868315, 17495600, 17901542].
- SC5D catalyses a step that precedes the step catalysed by DHCR24, EBP; DHCR7 [PMID 3997841, 9291139, 9465114, 9634533, 9653161, 9683613 and 9 more].
- SCLY catalyses a step that precedes the step catalysed by ABAT, ACAD8, ACADM, ACADS, ACADSB, ADA, AKR1D1, AMT, AOC2, AOC3, ASNS, ASPG, BCAT2, CPS1, CTPS1, CYP17A1, CYP21A2, DAO, DEGS1, FTCD, GLS, GLUD2, GLUL, GMPS, GNPDA2, GUSB, HAL, HMBS, IL4I1, KYNU, LDHAL6A, MAOA, MAOB, ME1, ME2, ME3, NADSYN1, NME1, NME1-NME2, NME2, NME3, NME4, NME5, NME6, NME7, NOS3, PC, PDHB, PKLR, PKM, SDHA, SEPHS1, SHMT1, TAT, UPB1; ACOX2 [PMID 8387517]; AGXT [PMID 6783036].
- SCP2 catalyses a step that precedes the step catalysed by AANAT [PMID 10706581, 10722724, 13084583]; ACAA2 [PMID 3597357, 4062874, 7649996, 7775433, 7923814, 9469587 and 12 more]; ACADM [PMID 2565344, 3035565, 7698750, 8276399, 9819701, 10706581 and 5 more]; ACAT1 [PMID 676035, 10706581, 17371050]; ACOT2 [PMID 1703300, 9153233, 10092594, 10578051, 10706581, 10817395 and 6 more]; ACSL4 [PMID 9784915, 10479480, 10675551, 10706581, 11060359, 11356164 and 1 more]; ACSM5, ACSS2, AKR1B10, ALAS1, ALAS2, ASAH1, CERS1, CES5A, COASY, GPAT3, HIBCH, JMJD7-PLA2G4B, LPCAT4, OGDHL, PAFAH2, PIGW, PLA2G10, PLA2G12A, PLA2G12B, PLA2G1B, PLA2G2A, PLA2G2C, PLA2G2D, PLA2G2E, PLA2G2F, PLA2G3, PLA2G4A, PLA2G4B, PLA2G4E, PLA2G5, PLA2G6, PLB1, PPT1, SLC27A5, SPTLC1; ALDH6A1 [PMID 1527093, 6418146, 10706581, 10947204]; BAAT [PMID 1703300, 8034703, 9153233, 10092594, 10578051, 10706581 and 10 more]; DLD [PMID 1429740, 1542694, 2914958, 10706581, 12372595, 16436377]; DLST, OGDH [PMID 1542694, 10706581]; HSD17B4 [PMID 1679347, 3821403, 7487879, 7876265, 8188243, 9827430 and 16 more]; LPCAT2, SAT2 [PMID 10706581]; NAGS [PMID 7126172, 8898873, 10706581, 12459178, 12594532]; PCCA [PMID 3460076, 8188292, 10706581]; PDHB [PMID 10706581, 12372595, 16436377]; SUCLA2, SUCLG1, SUCLG2 [PMID 9765291, 10706581, 13783048].
- SDHA catalyses a step that precedes the step catalysed by ACAD8 [PMID 2565344, 3035565, 6945861, 7698750, 8276399, 11013134 and 3 more]; ACADL [PMID 1047780, 6945861, 8973539, 9469587, 9819701, 10407780 and 2 more]; ACADM [PMID 1047780, 1730577, 1912723, 2565344, 3035565, 6945861 and 15 more]; ACADSB [PMID 1047780, 2565344, 3035565, 6945861, 7698750, 8276399 and 9 more]; ACADS [PMID 2565344, 3035565, 6945861, 7698750, 8276399, 12359132 and 4 more]; ACADVL [PMID 6945861, 9510849, 11427448, 11751554, 20195903, 20490924 and 1 more]; ACOX1 [PMID 1047780, 6945861, 8973539, 10407780, 11135616, 11356167]; ACOX2, ACOX3, ADSL, AKR1D1, ALDH5A1, ASL, CYP17A1, CYP21A2, DEGS1, DHODH, ENPP1, GUSB, MECR, P4HA1, P4HA2, P4HA3, PRODH2, PYCR3, SCLY; IVD [PMID 6945861, 9214289]; PIPOX [PMID 6945861, 10444331]; PRODH [PMID 6945861, 10192398]; SUCLA2, SUCLG1, SUCLG2 [PMID 6945861, 9765291].
- SELENOI catalyses a step that precedes the step catalysed by CDIPT [PMID 2425833]; CHKA, CRLS1, JMJD7-PLA2G4B, LPCAT2, LPCAT4, MOGAT3, NT5C, PAFAH2, PCYT1A, PCYT2, PGS1, PHOSPHO1, PISD, PLA2G10, PLA2G12A, PLA2G12B, PLA2G2C, PLA2G2D, PLA2G2E, PLA2G2F, PLA2G3, PLA2G5, PLB1, PLCE1, PLD1, PLPP3, PNLIPRP2, PPCS, PTDSS1, SGMS2, SGPL1, ST3GAL1, ST3GAL5, ST6GAL1, ST6GALNAC1, ST6GALNAC3, ST6GALNAC4, ST6GALNAC5, ST6GALNAC6, ST8SIA1, ST8SIA5; PEMT [PMID 3057511, 10100195, 10191259, 10893425, 11420179, 12216837 and 2 more]; PIGF, PIGO [PMID 8463218, 10191259, 10781593, 10893425, 12216837, 12221122 and 3 more]; PIGN [PMID 10069808, 10191259, 10574991, 10893425, 11159918, 12216837 and 2 more]; PLA2G1B [PMID 14998370, 17132865]; PLA2G2A [PMID 2925633, 9272153, 9417066, 10092647, 10191259, 10336645 and 12 more]; PLA2G4A, PLA2G4B, PLA2G4E, PLA2G6 [PMID 2925633, 9417066, 10092647, 10191259, 10336645, 10893425 and 11 more]; PLAAT3 [PMID 2925633, 9417066, 10092647, 10191259, 10336645, 10893425 and 14 more]; PTDSS2 [PMID 9642289, 10191259, 10893425, 12216837, 12221122, 17132865 and 1 more]; SGMS1 [PMID 14685263].
- SEPHS1 catalyses a step that precedes the step catalysed by ACSL4 [PMID 6461656, 8811175, 15292367]; ACSM5, ACSS2, ADK, ADPGK, ASNS, ASS1, DCK, FBP1, GMPS, HLCS, LIPT1, NADSYN1, NME1, NME1-NME2, NME2, NME3, NME4, NME5, NME6, NME7, NT5C, PAPSS2, PKLR, PKM, PPCS, SCLY, SLC27A5.
- SGMS1 catalyses a step that precedes the step catalysed by ASAH1, CDIPT, CHKA, CRLS1, DEGS1, GALC, GBA1, JMJD7-PLA2G4B, LCT, LPCAT4, NT5C, PCYT1A, PGS1, PHOSPHO1, PLA2G10, PLA2G12A, PLA2G12B, PLA2G1B, PLA2G2A, PLA2G2C, PLA2G2D, PLA2G2E, PLA2G2F, PLA2G3, PLA2G4A, PLA2G4B, PLA2G4E, PLA2G5, PLA2G6, PLAAT3, PLB1, PLCE1, PLD1, PLPP3, PNLIPRP2, PPCS, PTDSS1, SGMS2, ST3GAL1, ST3GAL5, ST6GAL1, ST6GALNAC1, ST6GALNAC3, ST6GALNAC4, ST6GALNAC5, ST6GALNAC6, ST8SIA1, ST8SIA5, UGCG, UGT8; CEPT1 [PMID 10191259, 14685263, 17449912]; CHPT1 [PMID 4339164, 4817756, 10191259, 10893425, 12216837, 12221122 and 4 more]; MOGAT3 [PMID 17449912]; SELENOI [PMID 14685263, 17132865, 17449912]; SMPD1 [PMID 1313189, 7523573, 10200443, 11031259, 11777929, 15271800 and 2 more].
- SGMS2 catalyses a step that precedes the step catalysed by ASAH1, CHPT1, DEGS1, GALC, GBA1, JMJD7-PLA2G4B, LCT, LPCAT4, MOGAT3, PLA2G10, PLA2G12A, PLA2G12B, PLA2G1B, PLA2G2A, PLA2G2C, PLA2G2D, PLA2G2E, PLA2G2F, PLA2G3, PLA2G4A, PLA2G4B, PLA2G4E, PLA2G5, PLA2G6, PLAAT3, PLB1, PLCE1, PLD1, PLPP3, PNLIPRP2, PTDSS1, SGMS1, SMPD1, UGCG, UGT8; CEPT1 [PMID 10191259]; SELENOI [PMID 17132865].
- SGPL1 catalyses a step that precedes the step catalysed by CEPT1, CHKA, CHPT1, PLPP3, SELENOI, SPHK2; PHOSPHO1 [PMID 11018465, 15175005, 18558101, 30090628, 30635364].
- SGSH catalyses a step that precedes the step catalysed by HGSNAT [PMID 7493035, 9285796, 17397050, 18024218, 19823584, 20583299]; PAPSS2 [PMID 9668121].
- SHMT1 catalyses a step that precedes the step catalysed by ADA, AMT, AOC2, AOC3, ASNS, ASPG, BCAT2, BHMT, CPS1, CTPS1, DAO, DLD, GLS, GLUD2, GLUL, GMPS, GNPDA2, HAL, HMBS, IL4I1, MAOA, MAOB, MTR, NADSYN1, NOS3, TAT, UPB1; AGXT [PMID 6783036, 8505317]; ATIC [PMID 8505317, 8611185, 9038835, 9378707, 11948179, 14966129]; DHFR [PMID 6504041, 8505317, 8611185, 9038835]; FPGS [PMID 8505317, 8611185, 9038835, 10777604]; FTCD [PMID 8505317, 8611185, 9038835, 12815595]; GART [PMID 627563, 2147474, 2183217, 3110140, 6795186, 8505317 and 4 more]; MTHFD1L [PMID 8505317, 16171773]; MTHFD1 [PMID 1881876, 2786332, 8505317, 8611185, 9038835]; MTHFD2L [PMID 2786332, 8505317, 8611185, 9038835, 21163947]; MTHFR [PMID 2383427, 7726158, 8505317, 9753690, 11929966, 29891918]; TYMS [PMID 2243092, 2656695, 8505317, 8611185, 9038835, 14967037].